RHEA:42656: methylated diphthine methylhydrolase

Enzyme classification: EC 3.1.1.97, methylated diphthine methylhydrolase
Equation: diphthine methyl ester-[translation elongation factor 2] + H2O = diphthine-[translation elongation factor 2] + methanol + H(+)
Left side:
- diphthine methyl ester-[translation elongation factor 2]: GENERIC:10173; reactive part diphthine methyl ester residue (CHEBI:79005)
- H2O [water]: CHEBI:15377; formula H2O, charge 0; SMILES O
Right side:
- diphthine-[translation elongation factor 2]: GENERIC:10172; reactive part diphthine residue (CHEBI:82696)
- methanol: CHEBI:17790; formula CH4O, charge 0; SMILES CO
- H(+) [hydron]: CHEBI:15378; formula H, charge 1; SMILES [H+]
Reaction SMILES (left to right): *N[C@@H](CC1=CNC(CC[C@@H](C(=O)OC)[N+](C)(C)C)=N1)C(*)=O.[H]O[H]>>*N[C@@H](CC1=CNC(CC[C@@H](C(=O)[O-])[N+](C)(C)C)=N1)C(*)=O.CO.[H+]
Status: approved, chemically balanced.
Gene Ontology function: GO:0061685 diphthine methylesterase activity
Cross-references: MetaCyc RXN-15776

Enzymes curated in Swiss-Prot (5 proteins, 5 organisms):
- Saccharomyces cerevisiae (strain ATCC 204508 / S288c) (Baker's yeast): RRT2, Diphthine methyltransferase (P38332; experimental; PMID:24739148)
- Dictyostelium discoideum (Social amoeba): wdr85, Diphthine methyltransferase homolog (Q55C80; by similarity)
- Homo sapiens (Human): DPH7, Diphthine methyltransferase (Q9BTV6; by similarity)
- Mus musculus (Mouse): Dph7, Diphthine methyltransferase (Q9CYU6; by similarity)
- Schizosaccharomyces pombe (strain 972 / ATCC 24843) (Fission yeast): rrt2, Diphthine methyltransferase (O74865; by similarity)

Literature: PMID:24739148
